# C1b-C1c:*-O1a:C1c+C7a-C1c+C7a
KEGG reaction class RC02296 (atom-type changes at the reaction centre, the different atoms and the matched atoms)

[Substrate-product pairs]
- 3'-N-Debenzoyl-2'-deoxytaxol / 3'-N-Debenzoyltaxol

[Reactions]
- 3'-N-Debenzoyl-2'-deoxytaxol + [Reduced NADPH---hemoprotein reductase] + Oxygen <=> 3'-N-Debenzoyltaxol + [Oxidized NADPH---hemoprotein reductase] + H2O (R08173)

[Pathways]
- Diterpenoid biosynthesis (rn00904)
- Metabolic pathways (rn01100)
- Biosynthesis of secondary metabolites (rn01110)

[Orthologs]
- taxol side chain-2'-hydroxylase [EC:1.14.14.193] (K28368)
